MAP3K6: innate immunity interactions
Curated in InnateDB. Organism: Homo sapiens.

- Complex of 3 interactors (physical association). coimmunoprecipitation, epithelial cell, cervical cancer cell line, PMID 19935702
- SFN interacts with MAP3K6 (physical association). affinity chromatography technology, fibroblast, kidney cell line, PMID 19935702
- YWHAB interacts with MAP3K6 (physical association). affinity chromatography technology, fibroblast, kidney cell line, PMID 19935702
- YWHAE interacts with MAP3K6 (physical association). affinity chromatography technology, fibroblast, kidney cell line, PMID 19935702
- YWHAG interacts with MAP3K6 (physical association). affinity chromatography technology, fibroblast, kidney cell line, PMID 19935702
- YWHAH interacts with MAP3K6 (physical association). affinity chromatography technology, fibroblast, kidney cell line, PMID 19935702
- YWHAQ interacts with MAP3K6 (physical association). affinity chromatography technology, fibroblast, kidney cell line, PMID 19935702
- YWHAZ interacts with MAP3K6 (physical association). affinity chromatography technology, fibroblast, kidney cell line, PMID 19935702